Candidate Homo sapiens genes, from OCR of the figure and alias matching: NDUFA9, C5, C3

Caption: Comparative GDP-6-deoxy-d-altro-heptose and GDP-6-O-Me-l-gluco-heptose synthesis pathways of C. jejuni. The 6-deoxy-d-altro-heptose synthesis pathway shown in panel A is as established previously (, ). The 6-O-Me-l-gluco-heptose synthesis pathway shown in panel B is hypothetical. The C4 oxidase MlghA necessary to form the 4-keto derivative necessary for MlghB activity has not been identified. A putative methyltransferase MlghD has been identified but not characterized so that it is not currently known when the 6-O methyl group is introduced along this pathway, as indicated by the question marks. R refers to the fact that in vivo the enzymes from C. jejuni strain NCTC 11168 may use 6-O-methyl or non-methylated derivatives.
Paper: Comparison of Predicted Epimerases and Reductases of the Campylobacter jejuni d-altro- and l-gluco-Heptose Synthesis Pathways. Matthew McCallum, et al. J Biol Chem. 2013 Jul 5;288(27):19569-19580. PMC3707658, F1
Pathway figure: Comparative GDP-6-deoxy-d-altro-heptose and GDP-6-O-Me-l-gluco-heptose synthesis pathways of C
